Pathway figure: Schematic showing the regulation of apoptosis in MSCs through the PKA/Beta-catenin pathway
Paper: Mesenchymal stem cells combined with liraglutide relieve acute lung injury through apoptotic signaling restrained by PKA/β-catenin. Xiaotong Yang, et al. Stem Cell Res Ther. 2020;11:182. PMC7238586, F8
Text mining of the figure suggests these Homo sapiens genes: GLP1R, PRKACG, PRKAR1A, PRKAR2A, PRKAR2B, PRKACA, PRKACB, PRKAR1B, BAX, BCL2

Caption: Schematic showing the regulation of apoptosis in MSCs through the PKA/β-catenin pathway. Liraglutide stimulated the expression of PKA by targeting GLP-1R and then motivated the expression of β-catenin, thereby attenuating the expression of Bax, cleaved caspase-9, and cleaved caspase-3 and enhancing the expression of Bcl-2, consequently reducing the apoptosis of MSCs
